Organism: Shewanellaceae
Source: RegPrecise 3
Regulator type: Transcription factor
Regulation mode: repressor
Genomes: Shewanella sp MR-4 (3 genes); Shewanella sp MR-7 (3 genes); Shewanella sp ANA-3 (3 genes); Shewanella oneidensis MR-1 (3 genes); Shewanella piezotolerans WP3 (3 genes); Shewanella putrefaciens CN-32 (3 genes); Shewanella loihica PV-4 (3 genes); Shewanella baltica OS155 (3 genes); Shewanella amazonensis SB2B (4 genes); Shewanella sp W3-18-1 (3 genes); Shewanella woodyi ATCC 51908 (4 genes); Shewanella pealeana ATCC 700345 (3 genes); Shewanella sediminis HAW-EB3 (4 genes); Shewanella halifaxensis HAW-EB4 (3 genes)
Most common sites: CTTTATTTAATCTTGTAAAG, CTTTACAAGATTAAATAAAG, GTTTATTTAATCTGTTAAAG, CTTTAACAGATTAAATAAAC, CTTTACATAATAAAGTAAAG, CTTTACTTTATTATGTAAAG

Regulated gene orthologs, most conserved first:
- azrR (putative transcriptional regulator of azoreductase, AsnC family): 14 of 14 genomes (Shewmr4_2998, Shewmr7_3079, Shewana3_3176, SO_3584, swp_0892, Sputcn32_1018, Shew_0915, Sbal_1011, Sama_2786, Sputw3181_3147, Swoo_1048, Spea_0888, Ssed_0995, Shal_0940)
- azr (NADPH-dependent FMN reductase): 14 of 14 genomes (Shewmr4_2999, Shewmr7_3080, Shewana3_3177, SO_3585, swp_0891, Sputcn32_1017, Shew_0914, Sbal_1010, Sama_2787, Sputw3181_3148, Swoo_1047, Spea_0887, Ssed_0994, Shal_0939)
- SO3586 (Glyoxalase family protein): 14 of 14 genomes (Shewmr4_3000, Shewmr7_3081, Shewana3_3178, SO_3586, swp_0890, Sputcn32_1016, Shew_0913, Sbal_1009, Sama_2789, Sputw3181_3149, Swoo_1045, Spea_0886, Ssed_0992, Shal_0938)
- Sden_0935 (Glyoxalase/dioxygenase superfamily protein): 3 of 14 genomes (Sama_2788, Swoo_1046, Ssed_0993)

Regulog: AzrR - Shewanellaceae
Biological process: Superoxide stress response
Effector: Paraquat
Regulator family: [Other]
